Organism: Acidovorax sp. (strain JS42)

Member: tRNA (guanine-N(7)-)-methyltransferase, gene trmB (Ajs_1981), UniProt A1W7D2, EC 2.1.1.33
  guanosine(46) in tRNA + S-adenosyl-L-methionine = N(7)-methylguanosine(46) in tRNA + S-adenosyl-L-homocysteine [RHEA:42708]
  Function: Catalyzes the formation of N(7)-methylguanine at position 46 (m7G46) in tRNA.
  Evidence for the pathway: by sequence model

Pathway: N(7)-methylguanine-tRNA biosynthesis (trna modification) in Acidovorax sp. (strain JS42).
